Lycopene biosynthesis in Pantoea ananas (Erwinia uredovora)

Class: Carotenoid biosynthesis

Member: Phytoene desaturase (lycopene-forming), gene crtI, UniProt P21685, EC 1.3.99.31
  15-cis-phytoene + 4 A = all-trans-lycopene + 4 AH2 [RHEA:15585] PMID:1400305
  Cofactors: FAD
  Regulation: Inhibited by NAD and NADP.
  Location: Cell membrane
  Function: Converts 15-cis-phytoene into all-trans-lycopene via the intermediary of all-trans-phytofluene, all-trans-zeta-carotene and all-trans-neurosporene, by the introduction of four double bonds.
  Evidence for the pathway: experimental (PMID:1400305, PMID:2254247)
